Regulon: Zur regulon
Organism: Polaromonas sp. JS666
Source: RegPrecise 3
Regulator type: Transcription factor
Regulation mode: repressor
Size: 7 genes in 1 operons
Method: comparative genomics reconstruction; positions are relative to the first gene's start codon
Biological process: Zinc homeostasis
Effector: Zinc ion, (Zn2+)
Regulator family: FUR
Regulator locus tag: Bpro_1677
Regulog: Zur - Comamonadaceae

Regulated operons:
Operon zur-COG2884-COG4591-Aave_2810-PF11736-COG4531-omr
  Site: ATAATGCAACTAGATTGCGTTAT at 27 (score 7)
  zur (Bpro_1677): Zinc uptake regulation protein Zur
  COG2884 (Bpro_1678): ABC transporter-related protein
  COG4591 (Bpro_1679): Predicted ABC transport system, permease protein
  Aave_2810 (Bpro_1680): Conserved hypothetical protein
  PF11736 (Bpro_1681): Lipoprotein, putative
  COG4531 (Bpro_1682): Predicted zinc-binding periplasmic protein
  omr (Bpro_1683): Predicted zinc-regulated TonB-dependent outer membrane transporter
